Caption: Schematic simplified cartoon showing some of the indirect modulatory effects of midbrain (ventral tegmental area, VTA) opioid and endocannabinoid signals on dopaminergic transmission in nucleus accumbens (NAc). Reward-related stimuli conveyed through glutamatergic afferents (green) promote burst firing of dopamine (DA) neurons (yellow) mainly driven by ionotropic glutamate receptor (iGluR) binding activation at the dopaminergic cell. The level of activation is normally kept in check by GABAergic counterbalancing inputs (pink), but also by direct inhibitory GABAergic input inhibiting presynaptic glutamate release (). Endogenous [released from opioidergic neurons (light blue), mostly projecting from the hypothalamus] or exogenous (natural or synthetic opioid like molecules) opioids activate endogenous mu opioid receptors (MOR) on GABAergic interneurons. The MOR is coupled to inhibitory G proteins, whose activation (by an endogenous peptide like endorphin or exogenous agonists like morphine and fentanyl) leads to a dissociation between the Gα and Gβγ subunits and the activation of intracellular effector pathways. One such pathway leads to the inhibition of GABA release as a result of increased conduction of potassium ions, which hyperpolarizes the cell making it less responsive to depolarizing inputs and inhibiting calcium influx (). In addition, activation of MOR increases mitogen-activated protein kinase (MAPK) signaling while their phosphorylation activates the arrestin pathway (), which has the ability to desensitize, activate, and control the trafficking of G protein-coupled receptors (GPCR) (). A drop in GABAergic tone causes a net disinhibition of the neighboring dopaminergic neuron and the release of excess dopamine (black dots) onto direct and indirect medium spiny neurons [pink medium spiny neuron (MSN)], which reinforces the euphorigenic effects of opioids. Ionotropic GluR-mediated activation of the DA neuron leads to Ca2+ influx (via voltage-gated calcium channels), which is either facilitated or hampered in D1R vs D2R expressing MSN populations, respectively () (inset), leading to their differential roles in plasticity. At the same time, the Ca2+ influx, combined with activation of mGluA1/5, triggers the “on demand” production of 2-arachidonoylglycerol (2-AG) from diacylglycerol (DAG) [or anandamide (AEA) from N-acyl-phosphatidylethanolamines (NAPE)]. Retrograde 2-AG transmission through CB1 receptor binding on monoacylglycerol lipase (MAGL) containing afferent (GABA and Glu) neurons has the net effect of disinhibiting dopamine neurons and facilitating phasic DA release (). This is because cannabinoids (e.g., tetrahydrocannabinol, 2-AG) operate as full agonists at GABA terminals [that display a high CB1R to vesicles ratio ()] but as partial agonists at Glu terminals [where the CB1R-to-vesicles ratio is much lower (, )]. As shown, AEA is assumed to be retrograde in spite of data showing that FAAH is predominately postsynaptic while NAPE PLD is presynaptic. The true nature of AEA neurotransmission remains unclear partly because there are other pathways for AEA synthesis. In the NAc, GABAergic projections, sent by the VTA, also synapse onto cholinergic interneurons (dark gray), thus inhibiting their excitatory input onto DA terminals. Activation of either CB1 or MOR on these GABA neurons can stimulate DA terminals (independently of VTA DA neuron activation) by disinhibiting ACh release while activation of these receptors, which are also expressed on ACh interneurons, could in theory have the opposite effect on DA levels in the accumbens (). GABAergic and glutamatergic terminals in the NAc also have the capacity to modulate accumbal DA activity onto MSNs directly. Since these neurons also express MOR [but some also CB1R (, )], their activation on GABA inputs could enhance DA release, while their inhibitory effects on glutamatergic inputs could reduce accumbal release of DA.
Paper: The Neuroscience of Drug Reward and Addiction. Nora D. Volkow, et al. Physiol Rev. 2019 Oct 1;99(4):2115-2140. PMC6890985, F2
Pathway figure: Schematic simplified cartoon showing some of the indirect modulatory effects of midbrain (ventral tegmental area, VTA) opioid and endocannabinoid signals on dopaminergic transmission in nucleus accumbens (NAc)
